Regulated operon: ywfH
Organism: Bacillus subtilis 168
Source: DBTBS 4.1

Genes
Genes Synonyms Direction Genome position Function COG ID
ywfH ipa-86r + 3867493..3868272 COG0300R

Operon evidence: Northern blotting (0.8 kb transcript)
Reference: Inaoka T, et al. (2003)

Promoters

No Data

Terminator

Terminator sequence Absolute position Position from stop codon Free energy [kcal/mol] Downstream of
GAAAAGCATATAAAAACATCCCGCTTTTTAGCGGGATGTTTCTTGTAATGACC
                >>>>>>>>>    <<<<<<<<<
3868276..3868297
4..25
-16.9
ywfH
